GABPA (GA binding protein transcription factor, alpha subunit 60kDa)
Signalling relations curated in SPIKE. Organism: Homo sapiens.

- Upstream: MAPK3 activates (+) GABPA [Kong 2009, PMID 19114066]
- Upstream: MAPK1 activates (+) GABPA [Kong 2009, PMID 19114066]
- Upstream: KEAP1 inhibits (-) GABPA [Kong 2009, PMID 19114066]
- Upstream: PPARGC1A activates (+) GABPA by transcription regulation [Mootha 2004, PMID 15100410]
- Downstream: GABPA activates (+) TXNRD1 [Kong 2009, PMID 19114066]
- Downstream: GABPA activates (+) TXN [Kong 2009, PMID 19114066]
- Interacts with: HCFC1 (Y2H) [PMID 10675337, 17145710]; GABPB1 (IP) [PMID 16713569]; SP3 (IP) [PMID 11237613]; SP1 (IP) [PMID 11237613]